MNXR196481: classical-complement-pathway C3/C5 convertase

Reaction: a complement C5 alpha chain + H2O = a complement C5 alpha' chain + a complement component C5a
Not balanced or not checked.
Compounds:
- a complement C5 alpha chain (MNXM11152; metacycM:Complement-5-alpha)
- H2O (WATER; mnx:WATER), H2O, charge 0, SMILES [H]O[H]
- a complement C5 alpha' chain (MNXM11153; metacycM:Complement-5-alpha-prime)
- a complement component C5a (MNXM1566273; metacycM:C5a-Proteins)
EC numbers: 3.4.21.43 (classical-complement-pathway C3/C5 convertase); 3.4.21.47 (alternative-complement-pathway C3/C5 convertase)

The same reaction in each source database:
- MetaCyc 3.4.21.47-RXN: a complement C5 alpha chain + H2O => a complement component C5a + a complement C5 alpha' chain
